Relations between molecules in a Homo sapiens pathway from HumanCyc.
Pathway Commons derived these pairs by rule from the database's reactions. Any PMIDs belong to those reactions, and may not test the pair.

- AMDHD2 catalyses a step that precedes the step catalysed by GNPDA1, GNPDA2 [PMID 9438414, 9714720, 12616532, 12965206, 21073341, 22692205].
- NAGK catalyses a step that precedes the step catalysed by AMDHD2 [PMID 10824116].
- Each of ammonium, beta-D-fructofuranose 6-phosphate(2-), 2-ammonio-2-deoxy-D-glucopyranose 6-phosphate(1-) is consumed under control of GNPDA1, GNPDA2.
- N-acetyl-D-glucosamine is consumed under control of NAGK.
- N-acetyl-D-glucosamine 6-phosphate(2-) is consumed under control of AMDHD2.
- Each of ammonium, beta-D-fructofuranose 6-phosphate(2-) is used to produce 2-ammonio-2-deoxy-D-glucopyranose 6-phosphate(1-).
- N-acetyl-D-glucosamine is used to produce N-acetyl-D-glucosamine 6-phosphate(2-).
- N-acetyl-D-glucosamine 6-phosphate(2-) is used to produce 2-ammonio-2-deoxy-D-glucopyranose 6-phosphate(1-), acetate.
- 2-ammonio-2-deoxy-D-glucopyranose 6-phosphate(1-) is used to produce ammonium, beta-D-fructofuranose 6-phosphate(2-).
- AMDHD2 controls production of 2-ammonio-2-deoxy-D-glucopyranose 6-phosphate(1-), acetate.
- Each of GNPDA1, GNPDA2 controls production of ammonium [PMID 9438414, 9714720, 12616532, 12965206]; beta-D-fructofuranose 6-phosphate(2-) [PMID 9438414, 12616532, 12965206]; 2-ammonio-2-deoxy-D-glucopyranose 6-phosphate(1-).
- NAGK controls production of N-acetyl-D-glucosamine 6-phosphate(2-) [PMID 10824116, 17010375, 21073341].
- ammonium reacts with beta-D-fructofuranose 6-phosphate(2-).

Genes (4): AMDHD2, GNPDA1, GNPDA2, NAGK
Small molecules (6): 2-ammonio-2-deoxy-D-glucopyranose 6-phosphate(1-); N-acetyl-D-glucosamine; N-acetyl-D-glucosamine 6-phosphate(2-); acetate; ammonium; beta-D-fructofuranose 6-phosphate(2-)

Pathway: N-acetylglucosamine degradation II